SynGO synapse annotation of Cadm1
GO-CAM causal activity model. Organism: Mus musculus.
Rationale: The experiments in Figs. 5 and 6 use a co-culture approach to demonstrate that the surface contact with the immunoglobulin adhesion protein SynCAM 1 is sufficient to induce neurons to assemble specializations that are positive for presynaptic markers and that contain recycling synaptic vesicles. Further, SynCAM 1-induced neuronal specializations release glutamate. These results support that SynCAM 1 is sufficient to induce neurons to form functional presynaptic terminals.. Experimental description: "A full-length eukaryotic expression vector encoding SynCAM (pCMV-SynCAM) was constructed by cloning the insert of a mouse EST clone (obtained from American Type Culture Collection, clone # 3333644)"
Gene products: Cadm1

Annotated activities:
1. activity of Cadm1 [PMID 12202822]
   part of: presynapse assembly (occurs in glutamatergic synapse (part of hippocampal formation)) [PMID 12202822]